Type: complex
Organism: Homo sapiens

Curated causal relations that act on it:
1. POP1 (Ribonucleases P/MRP protein subunit POP1) is a component of [this complex].
  Evidence (PMID 30454648; Homo sapiens): Ribonuclease (RNase) P is a ubiquitous ribozyme that cleaves the 5' leader from precursor tRNAs. Here, we report cryo-electron microscopy structures of the human nuclear RNase P alone and in complex with tRNAVal. Human RNase P is a large ribonucleoprotein complex that contains 10 protein components and one catalytic RNA.
2. POP4 (Ribonuclease P protein subunit p29) is a component of [this complex].
  Evidence (PMID 30454648; Homo sapiens): Ribonuclease (RNase) P is a ubiquitous ribozyme that cleaves the 5' leader from precursor tRNAs. Here, we report cryo-electron microscopy structures of the human nuclear RNase P alone and in complex with tRNAVal. Human RNase P is a large ribonucleoprotein complex that contains 10 protein components and one catalytic RNA.
3. POP5 (Ribonuclease P/MRP protein subunit POP5) is a component of [this complex].
  Evidence (PMID 30454648; Homo sapiens): Ribonuclease (RNase) P is a ubiquitous ribozyme that cleaves the 5' leader from precursor tRNAs. Here, we report cryo-electron microscopy structures of the human nuclear RNase P alone and in complex with tRNAVal. Human RNase P is a large ribonucleoprotein complex that contains 10 protein components and one catalytic RNA.
4. POP7 (Ribonuclease P protein subunit p20) is a component of [this complex].
  Evidence (PMID 30454648; Homo sapiens): Ribonuclease (RNase) P is a ubiquitous ribozyme that cleaves the 5' leader from precursor tRNAs. Here, we report cryo-electron microscopy structures of the human nuclear RNase P alone and in complex with tRNAVal. Human RNase P is a large ribonucleoprotein complex that contains 10 protein components and one catalytic RNA.
5. RPP14 (Ribonuclease P protein subunit p14) is a component of [this complex].
  Evidence (PMID 30454648; Homo sapiens): Ribonuclease (RNase) P is a ubiquitous ribozyme that cleaves the 5' leader from precursor tRNAs. Here, we report cryo-electron microscopy structures of the human nuclear RNase P alone and in complex with tRNAVal. Human RNase P is a large ribonucleoprotein complex that contains 10 protein components and one catalytic RNA.
6. RPP21 (Ribonuclease P protein subunit p21) is a component of [this complex].
  Evidence (PMID 30454648; Homo sapiens): Ribonuclease (RNase) P is a ubiquitous ribozyme that cleaves the 5' leader from precursor tRNAs. Here, we report cryo-electron microscopy structures of the human nuclear RNase P alone and in complex with tRNAVal. Human RNase P is a large ribonucleoprotein complex that contains 10 protein components and one catalytic RNA.
7. RPP25 (Ribonuclease P protein subunit p25) is a component of [this complex].
  Evidence (PMID 30454648; Homo sapiens): Ribonuclease (RNase) P is a ubiquitous ribozyme that cleaves the 5' leader from precursor tRNAs. Here, we report cryo-electron microscopy structures of the human nuclear RNase P alone and in complex with tRNAVal. Human RNase P is a large ribonucleoprotein complex that contains 10 protein components and one catalytic RNA.
8. RPP30 (Ribonuclease P protein subunit p30) is a component of [this complex].
  Evidence (PMID 30454648; Homo sapiens): Ribonuclease (RNase) P is a ubiquitous ribozyme that cleaves the 5' leader from precursor tRNAs. Here, we report cryo-electron microscopy structures of the human nuclear RNase P alone and in complex with tRNAVal. Human RNase P is a large ribonucleoprotein complex that contains 10 protein components and one catalytic RNA.
9. RPP38 (Ribonuclease P protein subunit p38) is a component of [this complex].
  Evidence (PMID 30454648; Homo sapiens): Ribonuclease (RNase) P is a ubiquitous ribozyme that cleaves the 5' leader from precursor tRNAs. Here, we report cryo-electron microscopy structures of the human nuclear RNase P alone and in complex with tRNAVal. Human RNase P is a large ribonucleoprotein complex that contains 10 protein components and one catalytic RNA.
10. RPP40 (Ribonuclease P protein subunit p40) is a component of [this complex].
  Evidence (PMID 30454648; Homo sapiens): Ribonuclease (RNase) P is a ubiquitous ribozyme that cleaves the 5' leader from precursor tRNAs. Here, we report cryo-electron microscopy structures of the human nuclear RNase P alone and in complex with tRNAVal. Human RNase P is a large ribonucleoprotein complex that contains 10 protein components and one catalytic RNA.

Regulated entity: Nucleolar ribonuclease P complex
Identifier: SIGNOR-C571
Members: RPP25, RPP40, POP7, RPP14, POP4, RPP38, RPP30, RPP21, POP1, POP5